CELSR2
Organism: Homo sapiens
Protein name: Cadherin EGF LAG seven-pass G-type receptor 2

Receptors in cell-cell communication lists:
1. CELSR2 (Cadherin EGF LAG seven-pass G-type receptor 2): listed by ConnectomeDB2025, ICELLNET v2; inferred from the human pair; PMID 17618280, 28968187
2. RYK (Inactive tyrosine-protein kinase RYK): listed by NicheNet v1; predicted